Organism: Pseudomonas aeruginosa PAO1
Source: PAMDB

Proteins
homoserine dehydrogenase (hom, PA3736); Aspartate-semialdehyde dehydrogenase (asd, PA3117); Lysine-sensitive aspartokinase 3 (lysC, PA0904); probable aspartate-semialdehyde dehydrogenase (PA3116)

Metabolites
Hydrogen ion; ATP; ADP; NADPH; NADP+; phosphate; L-aspartate; L-Homoserine; L-aspartyl-4-phosphate; L-Aspartate-semialdehyde

Pathway: L-homoserine biosynthesis (HOMOSERSYN-PWY)